Abcg2 mouse PMID:22116099
GO-CAM causal activity model. Organism: Mus musculus.
Gene products: Abcg2

Activities:
1. activity of Abcg2 [mutant phenotype: PMID 22116099]
   is causally upstream of or within step 2 (tissue remodeling) [mutant phenotype: PMID 22116099]

2. tissue remodeling
   occurs in: heart ventricle [PMID 22116099]
   part of: response to hydrostatic pressure [PMID 22116099]

3. activity of Abcg2 [mutant phenotype: PMID 22116099]
   is causally upstream of or within heart morphogenesis [mutant phenotype: PMID 22116099]

4. activity of Abcg2 [mutant phenotype: PMID 22116099]
   is causally upstream of or within step 5 (angiogenesis) [mutant phenotype: PMID 22116099]

5. angiogenesis
   occurs in: cardiac muscle tissue [PMID 22116099]

6. activity of Abcg2 [mutant phenotype: PMID 22116099]
   is causally upstream of or within step 7 (response to oxidative stress) [mutant phenotype: PMID 22116099]

7. response to oxidative stress
   occurs in: cardiac muscle tissue [PMID 22116099]

8. activity of Abcg2 [direct assay: PMID 22116099]
   is causally upstream of or within step 9 (glutathione transport) [direct assay: PMID 22116099]

9. glutathione transport
   occurs in: microvascular endothelial cell [PMID 22116099]

10. activity of Abcg2 [direct assay: PMID 22116099]
   is causally upstream of or within cardiac muscle cell differentiation [direct assay: PMID 22116099]

11. activity of Abcg2 [mutant phenotype: PMID 22116099]
   is causally upstream of or within step 12 (glutathione transport) [mutant phenotype: PMID 22116099]

12. glutathione transport
   occurs in: plasma [PMID 22116099]

13. activity of Abcg2 [mutant phenotype: PMID 22116099]
   is causally upstream of or within step 14 (glutathione transport) [mutant phenotype: PMID 22116099]

14. glutathione transport
   occurs in: heart [PMID 22116099]